An enzyme

Reaction:
- ArCH2NH2 + H2O + 2 azurin = ArCHO + NH3 + 2 reduced azurin

Reactions in KEGG:
- Tyramine + H2O + Oxygen <=> 4-Hydroxyphenylacetaldehyde + Ammonia + Hydrogen peroxide (R02382)
- Dopamine + H2O + Oxygen <=> 3,4-Dihydroxyphenylacetaldehyde + Ammonia + Hydrogen peroxide (R04300)
- Phenethylamine + H2O + Acceptor <=> Phenylacetaldehyde + Ammonia + Reduced acceptor (R02612)

Substrates:
- ArCH2NH2; H2O; azurin

Products:
- ArCHO; NH3; reduced azurin

Pathways:
- Tyrosine metabolism (map00350)
- Phenylalanine metabolism (map00360)
- Isoquinoline alkaloid biosynthesis (map00950)
- Metabolic pathways (map01100)
- Biosynthesis of secondary metabolites (map01110)

Name of this enzyme: aralkylamine dehydrogenase (azurin)
EC 1.4.9.2
Class: Oxidoreductases > Acting on the CH-NH2 group of donors > With a copper protein as acceptor
Systematic name: aralkylamine:azurin oxidoreductase (deaminating)
Also called: aromatic amine dehydrogenase; arylamine dehydrogenase; tyramine dehydrogenase; aralkylamine:(acceptor) oxidoreductase (deaminating)

Comment:
- Phenazine methosulfate can act as acceptor. Acts on aromatic amines and, more slowly, on some long-chain aliphatic amines, but not on methylamine or ethylamine

Orthologs:
- aralkylamine dehydrogenase heavy chain (aauB, K13372)
- aralkylamine dehydrogenase light chain (aauA, K13371)

History:
- EC 1.4.9.2 created 1986 as EC 1.4.99.4, transferred 2011 to EC 1.4.9.2

References:
- Iwaki M et al. Crystallization and properties of aromatic amine dehydrogenase from Pseudomonas sp. Arch Biochem Biophys 220:253-62 (1983) PMID:6830237
- Hyun YL and Davidson VL. Electron transfer reactions between aromatic amine dehydrogenase and azurin. Biochemistry 34:12249-54 (1995) PMID:7547967
- Hyun YL et al. Gated and ungated electron transfer reactions from aromatic amine dehydrogenase to azurin. J Biol Chem 274:29081-6 (1999) PMID:10506161
- Davidson VL. Electron transfer in quinoproteins. Arch Biochem Biophys 428:32-40 (2004) PMID:15234267
- Sukumar N et al. Crystal structure of an electron transfer complex between aromatic amine dehydrogenase and azurin from Alcaligenes faecalis. Biochemistry 45:13500-10 (2006) PMID:17087503
